Reaction: NADH + 2-hydroxycyclohexan-1-one + H(+) = cyclohexane-1,2-diol + NAD(+)
Mass and charge balanced.
Compounds:
- NADH (MNXM10; chebi:57945), C21H27N7O14P2, charge -2, SMILES NC(=O)C1=CN([C@@H]2O[C@H](COP(=O)([O-])OP(=O)([O-])OC[C@H]3O[C@@H](N4C=NC5=C4N=CN=C5N)[C@H](O)[C@@H]3O)[C@@H](O)[C@H]2O)C=CC1
- 2-hydroxycyclohexan-1-one (MNXM1523; chebi:17878), C6H10O2, charge 0, SMILES O=C1CCCCC1O
- H(+) (MNXM1; mnx:PROTON), H, charge 1, SMILES [H+]
- cyclohexane-1,2-diol (MNXM735674; chebi:24567), C6H12O2, charge 0, SMILES OC1CCCCC1O
- NAD(+) (MNXM8; chebi:57540), C21H26N7O14P2, charge -1, SMILES NC(=O)C1=CC=C[N+]([C@@H]2O[C@H](COP(=O)([O-])OP(=O)([O-])OC[C@H]3O[C@@H](N4C=NC5=C4N=CN=C5N)[C@H](O)[C@@H]3O)[C@@H](O)[C@H]2O)=C1

The same reaction in each source database:
- MetaCyc: NAD+ + trans-cyclohexane-1,2-diol = H+ + NADH + 2-hydroxycyclohexan-1-one

Names: cyclohexane-1,2-diol dehydrogenase
EC numbers: 1.1.1.174 (cyclohexane-1,2-diol dehydrogenase)
Source identifiers: MetaCyc CYCLOHEXANE-12-DIOL-DEHYDROGENASE-RXN
MetaNetX MNXR148088
